Regulon: glmS regulon
Organism: Staphylococcus haemolyticus JCSC1435
Source: RegPrecise 3
Regulator type: RNA regulatory element
Size: 1 genes in 1 operons
Method: comparative genomics reconstruction; positions are relative to the first gene's start codon
Biological process: Amino sugar metabolism
Effector: Glucosamine-6-phosphate
Regulator family: RF00234
Regulog: glmS - Staphylococcaceae

Regulated operons:
Operon glmS
  Element: TAAATTATAAAGCGC... at -384 (score 114.2)
  glmS (SH0880): Glucosamine--fructose-6-phosphate aminotransferase [isomerizing] (EC 2.6.1.16)
